Dronabinol
Cricetulus griseus, Comparative Toxicogenomics Database, MeSH D013759

Effects on cell and tissue processes:
- Dronabinol inhibits the reaction [[Colforsin affects cAMP metabolic process] which results in increased abundance of Cyclic AMP], in CHO Cells (PMID 16157695)
